Molecular mechanisms that activate membrane damage
Knocking ’em Dead: Pore-Forming Proteins in Immune Defense. Xing Liu, et al. Annu Rev Immunol. ;38:455-485. PMC7260445, F2

Molecular mechanisms that activate membrane damage. The complement system is activated by the classic, lectin, or alternative pathway, all of which share a common terminal pathway in which C5 is cleaved into the chemoattractant C5a and the pore-initiating protein C5b. C5b then sequentially binds C6, C7, and C8, which assemble on the target membrane and recruit C9, which oligomerizes to form the MAC pore. Killer cells release cytotoxic granules’ contents (perforin, granzymes, granulysin) into the immune synapse formed with the target cell. Perforin oligomerizes to form short-lived pores in the target cell membrane that trigger membrane repair, which activates endocytosis of the damaged membrane with bound perforin, granzymes, and granulysin. Perforin then forms pores in the endosome, releasing granzymes and granulysin into the target cell cytosol. Cytosolic granzymes induce both caspase-independent and -dependent programmed cell death by cleaving and activating downstream effector proteins. In target cells expressing GSDME, granzyme B-activated caspase-3 can cleave and activate GSDME to convert noninflammatory cell death to inflammatory pyroptosis. In response to cytosolic sensing of microbial infection or danger signals, canonical or noncanonical inflammasomes assemble to activate inflammatory caspases (caspase-1 and caspases-4/−5/−11, respectively). Activated inflammatory caspases cleave GSDMD, releasing its N-terminal fragment, GSDMD-NT, which forms pores in the plasma membrane to cause pyroptosis. Ligand-bound death receptors direct the recruitment and formation of distinct complexes that activate necroptosis or apoptosis. Complex I contains TRADD, RIPK1 and E3 ubiquitin ligases, which inhibit apoptosis by poly-ubiquitinating RIPK1. If RIPK1 is not ubiquitinated, complex IIa activates caspase-8 and initiates apoptosis, whereas when caspase-8 activation is blocked, complex IIb assembles when RIPK1 recruits and phosphorylates RIPK3, which initiates necroptosis by phosphorylating MLKL. Abbreviations: ALR, AIM2-like receptor; CLR, C-type lectin receptor; DAMP, danger-associated molecular pattern; GSDMD, gasdermin D; GSDMD-NT, GSDMD N-terminal fragment; GSDME, gasdermin E; GSDME-NT, GSDME N-terminal fragment; LPS, lipopolysaccharide; MAC, membrane attack complex; MLKL, mixed lineage kinase domain-like pseudokinase; NLR, nucleotide-binding oligomerization domain-like receptor; PAMP, pathogen-associated molecular pattern; TLR, Toll-like receptor; TNFRSF, tumor necrosis factor receptor superfamily; TRADD, TNF-receptor-associated death domain.

Possible Homo sapiens genes, matched automatically to the figure's text: TRADD, FADD, RIPK1, C6, RIPK3, C7, IL1B, GSDME, GSDMD, MLKL
